EC 3.1.27.6: Enterobacter ribonuclease (BRENDA)
Reaction: endonucleolytic cleavage to nucleoside 3'-phosphates and 3'-phosphooligonucleotides with 2',3'-cyclic phosphate intermediates
Class: Hydrolases > Acting on ester bonds > Endoribonucleases producing 3'-phosphomonoesters
Synonyms: CdiA-CT toxin, Enterobacter ribonuclease